Caption: Summary of the cancer drug review and funding process in Canada. Reprinted with permission from Ref. [].
Paper: The Pathway for New Cancer Drug Access in Canada. Joanna Gotfrit, et al. Curr Oncol. 2022 Feb;29(2):455-464. PMC8870298, F1
Pathway figure: Pathway for New Cancer Drug Access in Canada
